itaconate(2-) (Homo sapiens): relations recorded in Recon X
These relations were computed from reaction records, so a cited paper may support only one of the underlying steps.

itaconate(2-) is produced from itaconyl-CoA(5-) [PMID 13783048].
itaconate(2-) is used to produce itaconyl-CoA(5-) [PMID 13783048].
itaconate(2-) reacts with coenzyme A(4-) [PMID 13783048].